Pathway figure: Signaling pathway network of potential AA targets
Paper: Treatment of Spleen-Deficiency Syndrome With Atractyloside A From Bran-Processed Atractylodes lancea by Protection of the Intestinal Mucosal Barrier. Jiyuan Tu, et al. Front Pharmacol. 2020;11:583160. PMC7919195, F6
Automatic matches of the figure's words to Homo sapiens gene names (unchecked): CA7, CA13, CA14, HSP90AA1, PTAFR, KIT, HSP90AB1, ADRA2B, GPR35, FGF2, ADRA2A, CA6, CA4, HTR2C, HRAS, HTR2A, VEGFA, HTR2B, PSEN2, ADRA2C, HTR6, DRD3, FGF1, CYP2D6, ADRA1A, DRD2, PSENEN, NCSTN

Caption: Signaling pathway network of potential AA targets. The circular nodes represent potential AA targets. The V nodes represent signaling pathways and different colors represent different pathways.
